retinoic acid early transcript 1
KEGG ortholog K07987
Symbol: RAET1

## Pathways
- Natural killer cell mediated cytotoxicity (map04650)

## Genes in model organisms
- Homo sapiens (human): RAET1E, RAET1L, RAET1G
- Mus musculus (house mouse): Raet1a, Raet1b, Raet1c, Raet1e, Raet1d
- Rattus norvegicus (rat): Raet1e, Raet1c, Raet1l, Raet1d

## References
- Conejo-Garcia JR et al. Letal, A tumor-associated NKG2D immunoreceptor ligand, induces activation and expansion of effector immune cells. Cancer Biol Ther 2:446-51 (2003) doi:10.4161/cbt.2.4.479
